Organism: Homo sapiens

Complexes listed under this subunit:
- [this subunit] x2 [PDB; PDB:1kb6, PDB:1kb4, PDB:1kb2]

Subunit: VDR